The VAMP-associated protein (VAP) Family (TC 9.B.17)

Transporter Classification Database family. Class 9: Incompletely Characterized Transport Systems; subclass 9.B: Putative transport proteins. 11 transport systems.

9.B.17.1.1  Vesicle-associated membrane protein-associated protein-B/C, VAMP-B/C or VAPB). It has 243 aas with one C-terminal TMS and the large N-terminal domain extracellular. It binds to several organelle-resident membrane proteins to mediate ER-organelle tethering. Mutations give rise to amyotrophic lateral sclerosis (ALS) because the mutant proteins induce protein misfolding and aggregation, leading to ER disorganization. Thus, altered ER domain properties and impaired ER-organelle tethering result (Yamanaka et al. 2020).
Example: VAPB of Homo sapiens (O95292) [Animals]
Protein: VAPB (O95292) - Vesicle-associated membrane protein-associated protein B/C - Homo sapiens (Human) - 2 TMS - Cell membrane / Single-pass type IV membrane protein
Structures: 2MDK, 3IKK
OMIM: 182980, 605704, 608627
PMIDs: 9920726, 10931946, 12975309, 11780052, 15489334, 12665801, 16227268, 17081983, 16565220, 19007248, 18669648, 19413330, 19608861, 15372378
Pfam: PF00635

9.B.17.1.2  Plant VAMP (vesicle-associated membrane protein) family protein of 220 aas and one C-terminal TMS.
Example: VAMP of Arabidopsis thaliana
Protein: NP_199529.1 - Plant VAMP (vesicle-associated membrane protein) family protein - Arabidopsis thaliana - 1 TMS

9.B.17.1.3  Motile sperm domain-containing protein 2, MSDP2, of 523 aas and one C-terminal TMS.
Example: MSDP2 of Cyprinodon tularosa
Protein: XP_038149345.1 - motile sperm domain-containing protein 2 - Cyprinodon tularosa - 2 TMS

9.B.17.1.4  MSP (Major sperm protein) domain protein of 224 aas and 1 or 2 TMSs.
Example: MSP protein of Theileria parva strain Muguga
Protein: KAF5153245.1 - MSP (Major sperm protein) domain protein - Theileria parva strain Muguga - 1 TMS

9.B.17.1.5  Uncharacterized protein of 216 aas and 1 TMS
Example: UP of Trypanosoma brucei gambiense
Protein: XP_011780622.1 - hypothetical protein, conserved - Trypanosoma brucei gambiense DAL972 - 1 TMS

9.B.17.1.6  Uncharacterized protein of 392 aas and 1 (C-terminal) or 2 (N-terminal) TMSs
Example: UP of Jimgerdemannia flammicorona
Protein: RUP43870.1 - hypothetical protein BC936DRAFT_136612 - Jimgerdemannia flammicorona - 1 TMS

9.B.17.1.7  Vesicle-associated protein 4-2-like of 267aas and possibly 1 or 2 TM
Example: VAP of Gossypium hirsutum (Upland cotton) (Gossypium mexicanum)
Protein: XP_016674829.1 - vesicle-associated protein 4-2-like - Gossypium hirsutum

9.B.17.2.1  Sec14-like protein1, Sec14L1 of 715 aas and 0 TMSs. It may play a role in innate immunity by inhibiting the antiviral RIG-I signaling pathway. In this pathway, it functions as a negative regulator of DDX58/RIG-I, the cytoplasmic sensor of viral nucleic acids. It prevents the interaction of DDX58 with MAVS/IPS1, an important step in signal propagation (Li et al. 2013). It may also regulate the SLC18A3 and SLC5A7 cholinergic transporters (Ribeiro et al. 2007). It contains a Golgi Dynamics (GOLD) domain (Mendes and Costa-Filho 2022).
Example: Sec14L1 of Homo sapiens
Protein: SEC14L1 (Q92503) - SEC14-like protein 1 - Homo sapiens (Human) - Cytoplasm

9.B.17.2.2  Sec14L4 of 406 aas and 0 TMSs. It is a probable hydrophobic ligand-binding protein that may play a role in the transport of hydrophobic ligands like tocopherol, squalene and phospholipids.
Example: Sec14L4 of Homo sapiens
Protein: SEC14L4 (Q9UDX3) - SEC14-like protein 4 - Homo sapiens (Human)

9.B.17.2.3  ACBD3 (GCP60, GOCAP1, GOLPH1; TMEM87A) of 528 aas and one N-terminal TMS. It is involved in the maintenance of the Golgi structure by interacting with giantin, affecting protein transport between the endoplasmic reticulum and Golgi (Sohda et al. 2001). It is an ion transport channel, and its structure has been examined (Kang and Lee 2024).
Example: ACBD3 of Homo sapiens
Protein: ACBD3 (Q9H3P7) - Golgi resident protein GCP60 - Homo sapiens (Human) - 1 TMS - Golgi apparatus membrane / Peripheral membrane protein / Cytoplasmic side

9.B.17.2.4  FYVE and coiled-coil domain-containing protein 1, FYCO1, of 1478 aas and possibly two TMSs near the C-terminus of the protein. A mutation in the FYCO1 gene causes congenital cataracts (Mei et al. 2022).
Example: FYCO1 of Homo sapiens
Protein: FYCO1 (Q9BQS8) - FYVE and coiled-coil domain-containing protein 1 - Homo sapiens (Human) - 1 TMS - Cytoplasmic vesicle